Compound: Calcium sulfide
KEGG compound C17392

Properties
Formula: CaS
Exact mass: 71.9347
Mol weight: 72.15

Classification
Risk category of Japanese OTC drugs > Third-class OTC drugs > Inorganic and organic chemicals > Calcium sulfide

Cross-references
CAS: 20548-54-3
PubChem: 96023745
NIKKAJI: J43.730A
